Pathway figure: Oxygen and reactive oxygen species-dependent regulation of plant growth and development
Paper: Oxygen and reactive oxygen species-dependent regulation of plant growth and development. Michael J Considine, et al. Plant Physiol. 2021 May;186(1):79-92. PMC8154071, F2

Caption: Multiple pathways connect plant oxygen signaling to the TARGET OF RAPAMYCIN (TOR) kinase. Under hypoxic conditions, degradation of ERF-VII transcription factors by the PRT6 N-degron pathway (N-deg) is uncoupled. Accumulation of ERF-VII leads to an increase in starch catabolism that, depending on context, may lead to increased glucose (Glc) and/or decline in trehalose-6-phosphate (T6P). Glc directly regulates the TOR kinase in apical meristems and positively regulates cell division by other pathways. The decline in T6P, meanwhile, would de-repress SNF1-RELATED PROTEIN KINASE 1 (SnRK1), which in turn negatively regulates the TOR kinase, both directly and indirectly, by promoting abscisic acid (ABA) signaling. A decline in T6P levels and an increase in SnRK1 activity have been shown in hypoxic conditions. ABA and TOR, meanwhile have a reciprocal antagonistic relationship. Among the transcriptional targets of ERF-VIIs under hypoxia are HYPOXIA RESPONSIVE UNIVERSAL STRESS RESPONSIVE PROTEIN 1 (HRU1) and RBOHD. Several RBOH genes are induced under hypoxia. HRU1 can enhance the activity of RBOHD directly and indirectly via ROH OF PLANT 2 (ROP2), and also positively regulates TRX-h. RBOH generates H2O2, which—depending on context—may trigger cell division or cell death. ROP2 directly regulates TOR kinase, providing a point of convergence between oxygen, ROS, and energy signaling. In addition, SnRK1 is regulated by redox status, while the relationship to ABA may depend on the physiological context (∼). Finally, ERF-VII may regulate TOR kinase by other pathways yet to be characterized (?). Dashed arrows indicate indirect relationships.
